RHEA:85319: triacontanoyl-CoA + O2 = (2E)-triacontenoyl-CoA + H2O2

Participants:
- triacontanoyl-CoA [triacontanoyl-CoA(4−)]: CHEBI:76386; formula C51H90N7O17P3S, charge -4; SMILES CCCCCCCCCCCCCCCCCCCCCCCCCCCCCC(=O)SCCNC(=O)CCNC(=O)[C@H](O)C(C)(C)COP(=O)([O-])OP(=O)([O-])OC[C@H]1O[C@@H](n2cnc3c(N)ncnc32)[C@H](O)[C@@H]1OP(=O)([O-])[O-]
- O2 [dioxygen]: CHEBI:15379; formula O2, charge 0; SMILES O=O
- (2E)-triacontenoyl-CoA [trans-2-triacontenoyl-CoA(4−)]: CHEBI:76385; formula C51H88N7O17P3S, charge -4; SMILES CCCCCCCCCCCCCCCCCCCCCCCCCCC/C=C/C(=O)SCCNC(=O)CCNC(=O)[C@H](O)C(C)(C)COP(=O)([O-])OP(=O)([O-])OC[C@H]1O[C@@H](n2cnc3c(N)ncnc32)[C@H](O)[C@@H]1OP(=O)([O-])[O-]
- H2O2 [hydrogen peroxide]: CHEBI:16240; formula H2O2, charge 0; SMILES OO
Reaction SMILES (left to right): CCCCCCCCCCCCCCCCCCCCCCCCCCCCCC(=O)SCCNC(=O)CCNC(=O)[C@H](O)C(C)(C)COP(=O)([O-])OP(=O)([O-])OC[C@H]1O[C@@H](N2C=NC3=C2N=CN=C3N)[C@H](O)[C@@H]1OP(=O)([O-])[O-].O=O>>CCCCCCCCCCCCCCCCCCCCCCCCCCC/C=C/C(=O)SCCNC(=O)CCNC(=O)[C@H](O)C(C)(C)COP(=O)([O-])OP(=O)([O-])OC[C@H]1O[C@@H](N2C=NC3=C2N=CN=C3N)[C@H](O)[C@@H]1OP(=O)([O-])[O-].[H]OO[H]
Status: preliminary, chemically balanced.
Comment: Inferred from experimental evidence in parent RHEA:78847.
Specific form of: a very-long-chain 2,3-saturated fatty acyl-CoA + O2 = a very-long-chain (2E)-enoyl-CoA + H2O2 (RHEA:78847)

Enzymes curated in Swiss-Prot (7 proteins, 7 organisms):
- Bos taurus (Bovine): ACOX1, Peroxisomal acyl-coenzyme A oxidase 1 (Q3SZP5; physiological direction left-to-right; by similarity)
- Cavia porcellus (Guinea pig): ACOX1, Peroxisomal acyl-coenzyme A oxidase 1 (Q9Z1N0; physiological direction left-to-right; by similarity)
- Homo sapiens (Human): ACOX1, Peroxisomal acyl-coenzyme A oxidase 1 (Q15067; physiological direction left-to-right; curator inference; PMID:11734571, PMID:17458872, PMID:33234382)
- Mus musculus (Mouse): Acox1, Peroxisomal acyl-coenzyme A oxidase 1 (Q9R0H0; physiological direction left-to-right; by similarity)
- Phascolarctos cinereus (Koala): ACOX1, Peroxisomal acyl-coenzyme A oxidase 1 (Q8HYL8; physiological direction left-to-right; by similarity)
- Pongo abelii (Sumatran orangutan) (Pongo pygmaeus abelii): ACOX1, Peroxisomal acyl-coenzyme A oxidase 1 (Q5RC19; physiological direction left-to-right; by similarity)
- Rattus norvegicus (Rat): Acox1, Peroxisomal acyl-coenzyme A oxidase 1 (P07872; physiological direction left-to-right; by similarity)

Literature: PMID:35951481
